ZNF580 (zinc finger protein 580)
Signalling relations curated in SPIKE. Organism: Homo sapiens.

Interacts with: TSC22D4 (IP) [PMID 16189514, 16713569]; RAD54B (IP) [PMID 16189514]